Drug: Simufilam hydrochloride (USAN)
KEGG drug D12004

## Properties
* Formula: C15H21N3O. 2HCl. H2O
* Exact mass: 349.1324
* Mol weight: 350.28

## Efficacy
* Dementia therapeutic agent, Antineuroinflammation

## Targets
* FLNA

## Classification
* Target-based classification of drugs > Not elsewhere classified > Cellular process > Cytoskeleton > FLNA

## Comment
* Chemical structure group: DG03149

## Cross-references
* CAS: 2375909-85-4
* PubChem: 497620417
